Peli1 (MGI:MGI:1914495)
GO-CAM causal activity model. Organism: Mus musculus.

Annotated activities:
- Peli1 acts causally upstream of or within positive regulation of B cell activation [mutant phenotype: PMID 19734906]
- Peli1 acts causally upstream of or within positive regulation of cytokine production [mutant phenotype: PMID 19734906]
- Peli1 acts causally upstream of or within positive regulation of protein ubiquitination [mutant phenotype: PMID 19734906]
- Peli1 acts causally upstream of or within protein K48-linked ubiquitination [direct assay: PMID 21874024]
- Peli1 acts causally upstream of or within protein polyubiquitination (occurs in T cell) [mutant phenotype: PMID 21874024]
- Peli1 acts causally upstream of or within response to dsRNA [mutant phenotype: PMID 19734906]
- Peli1 acts causally upstream of or within negative regulation of T cell proliferation [mutant phenotype: PMID 21874024]
- Peli1 acts causally upstream of or within negative regulation of non-canonical NF-kappaB signal transduction (occurs in T cell) [mutant phenotype: PMID 21874024]
- Peli1 acts causally upstream of or within positive regulation of canonical NF-kappaB signal transduction [mutant phenotype: PMID 19734906]
- Peli1 acts causally upstream of or within response to lipopolysaccharide [mutant phenotype: PMID 19734906]
- Peli1 acts causally upstream of or within positive regulation of B cell proliferation [mutant phenotype: PMID 19734906]
- Peli1 acts causally upstream of or within positive regulation of toll-like receptor 3 signaling pathway [mutant phenotype: PMID 19734906]
- Peli1 acts causally upstream of or within positive regulation of toll-like receptor 4 signaling pathway [mutant phenotype: PMID 19734906]
- Peli1 acts causally upstream of or within negative regulation of T cell activation [mutant phenotype: PMID 21874024]
- Peli1 has protein binding; input Ripk1 [physical interaction: PMID 19734906]
- Peli1 has protein binding; input PR:000050395; occurs in hepatocyte [physical interaction: PMID 31537781]
- Peli1 has protein binding; input Rel; occurs in T cell [physical interaction: PMID 21874024]
- Peli1 has protein binding [physical interaction: PMID 19734906]
- Peli1 has ubiquitin protein ligase activity; input Ripk1 [direct assay: PMID 19734906]
- Peli1 has ubiquitin-protein transferase activity [direct assay: PMID 21874024]
Other statements:
- Peli1 (located in nucleus (part of T cell)) [direct assay: PMID 21874024]